Pathway figure: Pathophysiology of Lung Injury Induced by Common Bile Duct Ligation in Mice
Paper: Pathophysiology of Lung Injury Induced by Common Bile Duct Ligation in Mice. Fumiaki Shikata, et al. PLoS One. 2014;9(4):e94550. PMC3986091, F3
Text mining of the figure suggests these Homo sapiens genes: RHOV, HAMP, RNF149, S100A8, CLEC4E, AN, CXCL3, TNF, F10, SAA2, PLA2G7, ALPP, IL17A, CYP26B1, APOC2, ALOX5AP, CXCR2, CLEC4D, APOC1, MB, LILRB4, RAB32

Caption: Arrow charts represent all expression values (fold changes). Color-coded gene symbols: red represents up-regulation, green represents down-regulation. Tumor necrosis factor-alpha (TNF-α) plays a central role in pulmonary pathogenesis in common bile duct ligated mice.
